Ligand: MIT1
Type: peptide

Targets:
- PKR1 [PROKR1] (agonist, full agonist; pIC50 8.4; human; PMID 12054613)
- PKR2 [PROKR2] (agonist, full agonist; pIC50 9.2; human; PMID 12054613)